Compound: Methyldiazohydroxide
KEGG compound C20306

Properties:
  Formula: CH4N2O
  Exact mass: 60.0324
  Mol weight: 60.06

Pathways:
  Chemical carcinogenesis - DNA adducts (map05204)

Cross-references:
  PubChem: 163312044
  ChEBI: 747364 747365
